Organism: Geobacter uraniumreducens Rf4
Source: RegPrecise 3
Regulator type: Transcription factor
Regulation mode: repressor
Size: 6 genes in 2 operons
Method: comparative genomics reconstruction; positions are relative to the first gene's start codon

Regulated operons:
Operon bioB-bioD-bioA
  Site: TCGTCAACC-(14)-GGTTGACAA at -74 (score 8.4)
  bioB (Gura_2242): Biotin synthase (EC 2.8.1.6)
  bioD (Gura_2243): Dethiobiotin synthetase (EC 6.3.3.3)
  bioA (Gura_2244): Adenosylmethionine-8-amino-7-oxononanoate aminotransferase (EC 2.6.1.62)
Operon bioF-bioH-bioC
  Site: TTGTTAACC-(14)-GGTTGACGA at -94 (score 7.7)
  bioF (Gura_3246): 8-amino-7-oxononanoate synthase (EC 2.3.1.47)
  bioH (Gura_3245): Biotin synthesis protein bioH
  bioC (Gura_3244): Biotin synthesis protein bioC

Regulon: BirA regulon
Biological process: Biotin biosynthesis
Effector: Biotin
Regulator family: BirA
Regulator locus tag: Gura_2817
Regulog: BirA - Desulfuromonadales
